SETDB1: innate immunity interactions
Curated in InnateDB. Organism: Homo sapiens.

AKT1 interacts with SETDB1 (physical association). two hybrid, PMID 17577629; coimmunoprecipitation, kidney cell line, PMID 17577629; affinity chromatography technology, PMID 17577629; pull down, PMID 17577629; anti tag coimmunoprecipitation, PMID 17577629; anti bait coimmunoprecipitation, PMID 17577629
IRF5 interacts with SETDB1 (physical association). pull down, epithelial cell, embryonic kidney cell line, PMID 22995936